Curated chemical-gene interactions, Comparative Toxicogenomics Database
Organism: Homo sapiens

The compound results in decreased activity of protein:
- CSK (PMID 20371703)
- PKMYT1 (PMID 29941193)

The compound results in increased expression of mRNA:
- CYP7A1 (PMID 20371703)

The compound results in decreased phosphorylation of protein:
- L1CAM (PMID 29109170)

Interactions in context:
- the compound inhibits the reaction [CSK protein results in decreased expression of CYP7A1 mRNA] (PMID 20371703)
- CYP1A2 protein results in increased oxidation of the compound (PMID 27769111)
- the compound inhibits the reaction [Calcitriol results in increased expression of CYP24A1 mRNA] (PMID 20371703)
- the compound inhibits the reaction [lithocholic acid acetate results in increased expression of CYP24A1 mRNA] (PMID 20371703)
- CYP2D6 protein results in increased oxidation of the compound (PMID 27769111)
- CYP3A4 protein results in increased oxidation of the compound (PMID 27769111)
- the compound inhibits the reaction [Calcitriol results in decreased expression of CYP7A1 mRNA] (PMID 20371703)
- the compound inhibits the reaction [lithocholic acid acetate results in decreased expression of CYP7A1 mRNA] (PMID 20371703)
- the compound binds to and affects the activity of SRC protein (PMID 22470466)
- the compound inhibits the reaction [Calcitriol results in increased phosphorylation of VDR protein] (PMID 20371703)
- the compound inhibits the reaction [lithocholic acid acetate results in increased phosphorylation of VDR protein] (PMID 20371703)

Effects on cell and tissue processes:
- the compound inhibits the reaction [Ethanol results in increased negative regulation of cell-cell adhesion], in Fibroblasts, Cell Line (PMID 29109170)
- alpha-naphthoflavone inhibits the reaction [[[NADP co-treated with Glutathione] results in increased xenobiotic metabolic process] which results in increased oxidation of and results in increased glutathionylation of the compound], in Microsomes, Liver (PMID 27769111)
- Ketoconazole inhibits the reaction [[[NADP co-treated with Glutathione] results in increased xenobiotic metabolic process] which results in increased oxidation of and results in increased glutathionylation of the compound], in Microsomes, Liver (PMID 27769111)
- [[NADP co-treated with Glutathione] results in increased xenobiotic metabolic process] which results in increased oxidation of and results in increased glutathionylation of the compound, in Microsomes, Liver (PMID 27769111)
- Quinidine inhibits the reaction [[[NADP co-treated with Glutathione] results in increased xenobiotic metabolic process] which results in increased oxidation of and results in increased glutathionylation of the compound], in Microsomes, Liver (PMID 27769111)

Compound: saracatinib (MeSH C515233)
